Phencyclidine
KEGG compound C07575

## Properties
- Formula: C17H25N
- Exact mass: 243.1987
- Mol weight: 243.39

## Pathways
- N-Methyl-D-aspartic acid (NMDA) receptor antagonists (map07235)

## Classification
- Narcotics and psychotropics in Japan [br08308.html] > Narcotics by Cabinet Order Article 1 (163 substances)

## Cross-references
- CAS: 77-10-1
- PubChem: 9778
- PDB-CCD: 1PC[PDBj]
- NIKKAJI: J4.441E
